Pathways of HIF-1A synthesis/degradation under normoxic and hypoxic conditions
Role of Hydrogen Sulfide and Hypoxia in Hepatic Angiogenesis of Portal Hypertension. Huaxiang Yang, et al. J Clin Transl Hepatol. 2023 Jun 28;11(3):675-681. PMC10037502, F1

Translation of HIF-1α protein under normoxic conditions is mainly dependent on the activation of PI3K/Akt/mTOR signaling pathway. HIF-1α is hydroxylated by PHD under normoxic conditions and subsequently binds to VHL protein to form a complex. The complex in turn recruits ubiquitin ligases to target HIF-1α for proteasomal degradation. Under hypoxic conditions, H2S induces phosphorylation of eIF2α, thereby inhibiting HIF-1α translation. In addition, H2S reverses hypoxia-induced inhibition of PHD activity and thus promotes the degradation of HIF-1α. HIF-1α, hypoxia-inducible factor 1α; PHD, prolyl hydroxylase; VHL, von Hippel-Lindau; H2S, hydrogen sulfide; eIF2α, eukaryotic translation initiation factor 2α.
